2-Amino-3-phosphonopropanoate
KEGG compound C05672
Also called: Phosphonoalanine

[Properties]
Formula: C3H8NO5P
Exact mass: 169.0140
Mol weight: 169.07

[Reactions]
3-Phosphonopyruvate + L-Glutamate <=> 2-Amino-3-phosphonopropanoate + 2-Oxoglutarate (R04051, EC 2.6.1.-)

[Pathways]
Phosphonate and phosphinate metabolism (map00440)
Metabolic pathways (map01100)

[Cross-references]
PubChem: 7979
NIKKAJI: J81.069J
